Automatic matches of the figure's words to Homo sapiens gene names (unchecked): PPBP, CXCL5, IL5, STAT1, VEGFC, PF4, CXCL9, VEGFB, CXCL6, CXCL12, CXCL11, CXCL14, JAK3, TYK2, IL16, CXCL13, MAPK3, MAPK1, CXCL8, MKKS, REL, RELB, RELA, NFKB1, VEGFD, STAT3, STAT4, STAT5A, STAT5B, PDGFB, IL6, CXCL10, VEGFA, JAK2, NFKB2, PGF, MAPK8, JAK1, STAT2, STAT6, CXCL2, CXCL3, TNF, MAPK9, PDGFA, PDGFC, CXCL1, PDGFD

Caption: The schematic shows common upstream signaling mediators and the major signaling pathways transducing pro-inflammatory signals in smooth muscles Conserved kinase cascades (JAK/Stat, NFκβ, ERK1/2, p38MAPK, and JNK1/2) have been described in all smooth muscles that regulate pro-inflammatory as well as miRNA gene expression. Some important pro-inflammatory gene products are listed as autocrine and paracrine mediators of vascular and airway inflammation and remodeling.
Paper: MicroRNA Regulation of Smooth Muscle Phenotype. Sachindra R. Joshi, et al. Mol Cell Pharmacol. ;4(1):1-16. PMC4190587, F4
Pathway figure: MicroRNA Regulation of Smooth Muscle Phenotype
